Candidate Homo sapiens genes, from OCR of the figure and alias matching: CDK6, CDK4, GRB2, KRAS, RHOA, MTOR, PLD1, STK11, CDC42
Candidate Mus musculus genes, from OCR of the figure and alias matching: Cdk6, Cdk4, Grb2, Kras, Rhoa, Mtor, Pld1, Ds, Stk11, Cdc42

Caption: Inhibitors of Kirsten rat sarcoma viral oncogene homolog (KRAS) effector signalling. RAS protein acts as a binary molecular switch in a variety of signal transduction pathways. It is active when combined with GTP, but doesn’t have activity when combined with GDP. The GDP/GTP cycle is regulated by GEFs, which can promote the formation of active RAS - GTP and GAP stimulates GTP hydrolysis and forms inactive RAS - GDP. Normal RAS can be activated by upstream signalling factors, which in turn activates multiple downstream signalling pathways, including: MAPK, pathway; PI3k - AKT - mTOR, and pathway; RALGDS pathways. MAPK pathway, PI3K, pathway and JAK-STAT pathways promote the transcription of genes related to cell proliferation, metastasis, and drug resistance. PD -1 exists on the surface of activated T cells. When it is combined with PD-L1/2, it causes a series of immunosuppressive effects. Many Several methods have been developed to directly inhibit KRAS and inhibit KRAS downstream signalling pathways. Many new treatment strategies for KRAS inhibitors, KRAS downstream signalling pathway inhibitors, and ICIimmune checkpoint inhibitors are under investigation.
Paper: KRAS-Mutant Non-Small Cell Lung Cancer: An Emerging Promisingly Treatable Subgroup. Mingying Xie, et al. Front Oncol. 2021;11:672612. PMC8126715, F1
Pathway figure: KRAS-Mutant Non-Small Cell Lung Cancer: An Emerging Promisingly Treatable Subgroup
